Pathway figure: Interaction of FXR signaling and pathways relevant for zileuton-induced hepatotoxicity
Paper: Nitrosative Stress and Lipid Homeostasis as a Mechanism for Zileuton Hepatotoxicity and Resistance in Genetically Sensitive Mice. Dahea You, et al. Toxicol Sci. 2020 Jun;175(2):220-235. PMC7253212, F5
Possible Homo sapiens genes, matched automatically to the figure's text: CYP2B6, CYP3A5, MAP2K4, IL1RN, PLTP, PDK2, HADHA, MYC, ABCC4, SLC22A5, ACADL, ACADVL, CPT1A, ACOX1, FABP1, HNF1A, LIPC, SREBF1, SLC51B, ABCB11, ABCC2, UGT2B7, PPARG, PPARA, GPX2, LIPA, UGT2B10, HNF1B, CD36, SLC27A1, SLC27A2, IGF1, ABCG2, SLC25A17, PLA2G4F, CES1

Caption: Interaction of FXR signaling and pathways relevant for zileuton-induced hepatotoxicity. DEGs as identified by RNA-seq analysis of transcriptomic data from DO mice were analyzed using IPA to discover top enriched pathways relevant for ZILI. The molecular relationships of the FXR signaling pathway, which was the most significant canonical pathway, and pathways relevant for the liver toxicity outcomes are depicted.
